Kim2021 - Development of a Genome-Scale Metabolic Model and Phenome Analysis of the Probiotic Escherichia coli Strain Nissle 1917 (BioModels BIOMD0000001062): Biosynthesis of vancomycin group antibiotics
Organism: Escherichia coli
1 reaction and 1 gene.
The model assigns no subsystems; reactions are grouped by the KEGG pathway of their KEGG reaction, so a group may be only a fragment of its pathway.

1. DTDPglucose 4,6-dehydratase (TDPGDH), EC 4.2.1.46
   DTDPglucose → DTDP-4-dehydro-6-deoxy-D-glucose + H2O  (cytosol)
   Genes: rffG [ECOLIN_RS21745]